Organism: Oryctolagus cuniculus
EC: 3.1.3.16
Specific function: Serine/threonine-protein phosphatase that dephosphorylates a myriad of proteins involved in different signaling pathways including the kinases CSNK1E, ASK1/MAP3K5, PRKDC and RAF1, the nuclear receptors NR3C1, PPARG, ESR1 and ESR2, SMAD proteins and TAU/MAPT (PubMed:9000529). Implicated in wide ranging cellular processes, including apoptosis, differentiation, DNA damage response, cell survival, regulation of ion channels or circadian rhythms, in response to steroid and thyroid hormones, calcium, fatty acids, TGF-beta as well as oxidative and genotoxic stresses. Participates in the control of DNA damage response mechanisms such as checkpoint activation and DNA damage repair through, for instance, the regulation ATM/ATR-signaling and dephosphorylation of PRKDC and TP53BP1. Inhibits ASK1/MAP3K5-mediated apoptosis induced by oxidative stress (By similarity). Plays a positive role in adipogenesis, mainly through the dephosphorylation and activation of PPARG transactivation function. Also dephosphorylates and inhibits the anti-adipogenic effect of NR3C1 (By similarity). Regulates the circadian rhythms, through the dephosphorylation and activation of CSNK1E. May modulate TGF-beta signaling pathway by the regulation of SMAD3 phosphorylation and protein expression levels. Dephosphorylates and may play a role in the regulation of TAU/MAPT (By similarity). Through their dephosphorylation, may play a role in the regulation of ions channels such as KCNH2 (By similarity). Dephosphorylate FNIP1, disrupting interaction with HSP90AA1/Hsp90 (By similarity).

## Reactions
A phosphoprotein + Water = a protein + Phosphate (experimental data)

## Associated metabolites
TGF-beta

## Gene Ontology
Biological process: peptidyl-serine dephosphorylation
Cellular component: cytoplasm; plasma membrane; nucleus
Molecular function: metal ion binding; protein serine/threonine phosphatase activity; protein serine phosphatase activity; protein threonine phosphatase activity

## References
PMID 7925273, PMID 9195923, PMID 9000529

Protein: Serine/threonine-protein phosphatase 5 (gene PPP5C, UniProt P55739, HMDBP14500); also called PP5, Protein phosphatase T, PPT